FK 156
organism not stated, Comparative Toxicogenomics Database, MeSH C034330

Interactions in context:
- FK 156 binds to and results in increased activity of NOD1 protein (PMID 16299289)
